Ligand: RECK
Organism: Homo sapiens
Protein name: Reversion-inducing cysteine-rich protein with Kazal motifs

Receptors in cell-cell communication lists:
1. TIGIT (T-cell immunoreceptor with Ig and ITIM domains): listed by Cellinker (via LIANA), NicheNet v2
2. MMP9 (Matrix metalloproteinase-9): listed by NicheNet v2; most lists have ligand and receptor the other way round